MNXR192345: magnesium dechelatase

Reaction: pheophytin a + Mg(2+) = chlorophyll a + 2 H(+)
Mass and charge balanced.
Compounds:
- pheophytin a (MNXM1106162; chebi:136840), C55H73N4O5, charge -1, SMILES C=CC1=C(C)/C2=C/C3=N/C(=C4\C5=C(C(=O)[C-]4C(=O)OC)C(C)=C(/C=C4\N=C(/C=C/1N2)C(C)=C4CC)N5)[C@@H](CCC(=O)OC/C=C(\C)CCC[C@H](C)CCC[C@H](C)CCCC(C)C)[C@@H]3C
- Mg(2+) (MNXM653; chebi:18420), Mg, charge 2, SMILES [Mg+2]
- chlorophyll a (MNXM1108240; chebi:58416), C55H71MgN4O5, charge -1, SMILES C=CC1=C2C=C3C(C)=C(CC)C4=[N+]3[Mg-2]35N2C(=C1C)C=C1[C@@H](C)[C@H](CCC(=O)OC/C=C(\C)CCC[C@H](C)CCC[C@H](C)CCCC(C)C)C(=[N+]13)C1=C2C(=C(C)C(=C4)N25)C(=O)[C-]1C(=O)OC
- H(+) (MNXM1; mnx:PROTON), H, charge 1, SMILES [H+]
EC numbers: 4.99.1.10 (magnesium dechelatase)

The same reaction in each source database:
- Rhea 52788: chlorophyll a + 2 H(+) = pheophytin a + Mg(2+)
